Pathway figure: Adenosine Signaling During Acute and Chronic Disease States
Paper: Adenosine Signaling During Acute and Chronic Disease States. Harry Karmouty-Quintana, et al. J Mol Med (Berl). ;91(2):173-181. PMC3606047, F1
Possible Homo sapiens genes, matched automatically to the figure's text: AHR, ADORA1, ADORA2A, ADORA2B, ADORA3

Caption: Cellular injury associated with hypoxia and inflammation promote the release of ATP that is subsequently dephosphorylated by membrane bound CD39 and CD73. Extracellular adenosine then stimulates cell surface adenosine receptors (ADORA1, ADORA2A, ADORA2B, ADORA3) to influence tissue responses to injury. In acute disease states, adenosine largely contributes to anti-inflammatory and tissue protective responses such as the promotion of vascular barrier function. This signaling pathway also promotes wound healing. These adenosine responses are largely regulated by ADORA2A and ADORA2B signaling pathways. In chronic disease states, adenosine signaling can promote cellular processes such as fibrosis that contribute to disease progression. Depicted is fibrosis in the liver, lung and heart; however, findings suggest excessive adenosine signaling also contributes to fibrosis in the skin, kidney and penis. These responses are regulated by ADORA2A and ADORA2B signaling pathways. In addition, ADORA2B signaling promotes sickling of erythrocytes that can contribute to the progression of tissue injury, and promotes insulin resistance that can impact the development of diabetes.
